EC 43380 (BRENDA)
KEGG pathways: Biosynthesis of secondary metabolites; Phenylalanine metabolism; Tropane, piperidine and pyridine alkaloid biosynthesis
MetaCyc pathways: L-phenylalanine degradation IV (mammalian, via side chain); L-phenylalanine degradation VI (reductive Stickland reaction); tropane alkaloids biosynthesis